Complex: PSTB lipid transfer acceptor membrane complex
Organism: Saccharomyces cerevisiae S288C
Complex Portal accession: CPX-1319

Lipid transfer complex that is responsible for interorganelle transport of phospholipids, specifically for the non-vesicular transport of phospholipids such as phosphatidylserine from the endoplasmic reticulum to the endosome. Resides in the acceptor (endosomal) membrane and binds to specific lipids on the donor membrane.

Gene Ontology: phospholipid binding (GO:0005543); intermembrane phospholipid transfer (GO:0120010); intermembrane phospholipid transfer activity (GO:0120014); endosome membrane (GO:0010008)

Components:
- PSD2 (Phosphatidylserine decarboxylase proenzyme 2, UniProt P53037)
- PDR17 (Phosphatidylinositol transfer protein PDR17, UniProt P53844)

Evidence: physical interaction evidence used in manual assertion (ECO:0000353); intact:EBI-12425087
References: PMID 24366873